SLC44A4
Organism: Homo sapiens
Protein name: Choline transporter-like protein 4

Ligands in cell-cell communication lists:
1. Choline: listed by MEBOCOST; metabolite transporter